Lipopolysaccharide Biosynthesis Recycling in Escherichia coli 536
Subsystem of iECP_1309, a genome-scale metabolic model of Escherichia coli 536. It holds 2 reactions and 6 genes.

1. Phosphoethanolamine lipid IVa transport via vector periplasm to extracellular (ENLIPIDAt1ex)
   Periplasmic lipid A binding protein + 1' Phosphoethanolamin lipidIVa → 1' Phosphoethanolamin lipidIVa  (periplasm)
   Genes: (ECP_3289 and ECP_4510 and ECP_4511) or (ECP_3289 and ECP_4510 and ECP_4511 and ECP_3287)

2. Phosphoethanolamine lipid IVa transport via vector periplasm to extracellular (ENLIPIDAt2ex)
   1' Phosphoethanolamin lipidIVa [periplasm] → Periplasmic lipid A binding protein [periplasm] + 1' Phosphoethanolamin lipidIVa [extracellular space]
   Genes: ECP_0057 and ECP_0671